AI-1-2 (Vibrio fischeri) (cpd22818) in ModelSEED biochemistry

formula C12H21NO3, charge 0, mass 227.0; SMILES CCCCCCCC(=O)N[C@H]1CCOC1=O; InChIKey JKEJEOJPJVRHMQ-JTQLQIEISA-N

Synonyms: N-(octanoyl)-L-homoserine lactone; N-(octanoyl)homoserine lactone; VAI-1-2; VAI-2

MetaCyc CPD-10785

Formed in:
- S-Adenosyl-L-methionine + Octanoyl-ACP <=> H+ + 5-Methylthioadenosine + ACP + AI-1-2 (Vibrio fischeri) (rxn20813, EC 2.3.1.184)
Consumed in:
- H2O + AI-1-2 (Vibrio fischeri) => H+ + N-(octanoyl)-L-homoserine (rxn17790, EC 3.1.1.81)
- H2O + AI-1-2 (Vibrio fischeri) <=> 2-Aminobutan-4-olide + octanoate (rxn18177, EC 3.5.1.97)
- H2O + AI-1-2 (Vibrio fischeri) <=> octanoate + L-Homoserine lactone (rxn48274)